Possible Homo sapiens genes, matched automatically to the figure's text: ACACA, GPR3, ACACB, NDUFAB1, CPAT1, ACP3, HSD17B8, MCAT, ELDR, PIKFYVE

Caption: FA synthesis pathway of Jeotgalicoccus sp. ATCC 8456 reconstructed based on the sequenced genome
Paper: Exploring 1-alkene biosynthesis in bacterial antagonists and Jeotgalicoccus sp. ATCC 8456. Matthias Schweitzer, et al. FEMS Microbiol Lett. 2025;372(NA). PMC11776017, F4
Pathway figure: FA synthesis pathway of Jeotgalicoccus sp
